latrunculin A
Homo sapiens, Comparative Toxicogenomics Database, MeSH C037067

Latrunculin A results in increased activity of protein:
- CASP3 (PMID 16723733)

Latrunculin A results in decreased uptake of protein modified form:
- CDH1 (PMID 20547569)

Latrunculin A results in decreased activity of protein:
- ITGB1 (PMID 16723733)

Latrunculin A results in decreased uptake of protein:
- PRLR (PMID 20547569)

Interactions in context:
- ACTB protein mutant form results in decreased susceptibility to latrunculin A (PMID 16685646)
- latrunculin A inhibits the reaction [Asbestos, Crocidolite results in increased secretion of IL1B protein] (PMID 18403674)
- latrunculin A inhibits the reaction [Uric Acid results in increased secretion of IL1B protein] (PMID 18403674)

Effects on cell and tissue processes:
- latrunculin A inhibits the reaction [[TNFRSF8 protein results in increased protein transmembrane import into intracellular organelle] which binds to and results in increased import of TNFSF8 protein], in Blood, Cell Line, Tumor (PMID 29431186)
